# Reduced azurin
KEGG compound C05358
Also called: Azurinred

[Reactions]
- Nitric oxide + H2O + Oxidized azurin <=> Nitrite + Reduced azurin + H+ (R00785, EC 1.7.2.1)
- 4-Cresol + 4 Oxidized azurin + H2O <=> 4-Hydroxybenzaldehyde + 4 Reduced azurin + 4 H+ (R02675, EC 1.17.9.1)
- Arsenite + H2O + 2 Oxidized azurin <=> Arsenate ion + 2 Reduced azurin + 2 H+ (R05751, EC 1.20.9.1)
- Primary alcohol + 2 Oxidized azurin <=> Aldehyde + 2 Reduced azurin + 2 H+ (R09480, EC 1.1.9.1)
- 2,4-Dimethylphenol + 4 Oxidized azurin + H2O <=> 4-Hydroxy-3-methylbenzaldehyde + 4 Reduced azurin + 4 H+ (R11194, EC 1.17.9.1)
- 4-Cresol + 2 Oxidized azurin + H2O <=> p-Hydroxybenzyl alcohol + 2 Reduced azurin + 2 H+ (R12133, EC 1.17.9.1)
- p-Hydroxybenzyl alcohol + 2 Oxidized azurin <=> 4-Hydroxybenzaldehyde + 2 Reduced azurin + 2 H+ (R12134, EC 1.17.9.1)
- (+)-Pinoresinol + 2 Oxidized azurin + H2O <=> (+)-6-Hydroxypinoresinol + 2 Reduced azurin + 2 H+ (R12653, EC 1.17.9.2)

[Cross-references]
- PubChem: 7735
- ChEBI: 8787
